Candidate Mus musculus genes, from OCR of the figure and alias matching: Fancm, Atr, Fancd2, Fanci, Palb2

Caption: Different models are proposed in literature. In “single fork” or “double forks” models, replication forks are stalled at DNA ICL and recognised by FANCM-FAAPs (FAAP24). FANCM promotes the ATR-kinase dependent checkpoint response. The FANC core complex is activated and monoubiquitylates the FANCD2-FANCI complex. FANCI-FANCD2-ub complex and SLX4 are located in the chromatin and promote SLX4/nuclease activities in ICL unhooking. A double-strand break (one-ended or double-ended) is generated to allow subsequent resection and strand invasion by homologous recombination mediators in a process named break-induced replication (BIR) or canonical HR. In “traverse” model, FANCM after FANCD2 recruitment on ICL translocates in another side by MCM interaction to continue DNA synthesis. ICL repair is postreplicatif.
Paper: Beyond DNA repair and chromosome instability—Fanconi anaemia as a cellular senescence-associated syndrome. Anne Helbling-Leclerc, et al. Cell Death Differ. 2021 Apr;28(4):1159-1173. PMC8026967, F4
Pathway figure: Beyond DNA repair and chromosome instability—Fanconi anaemia as a cellular senescence-associated syndrome
